Reaction: 2 H(+) (MNXM1) [side 1] + 2 a reduced cytochrome c2 (MNXM5156) [side 1] + dimethyl sulfoxide (MNXM745) [side 2] = dimethyl sulfide (MNXM444) [side 2] + 2 an oxidized cytochrome c2 (MNXM5155) [side 1] + H2O (WATER) [side 2]
Mass and charge balanced. Transport between compartments.

The same reaction in each source database:
- MetaCyc: H2O [outside] + dimethyl sulfide [outside] + 2 an oxidized cytochrome c2 [inside] => dimethyl sulfoxide [outside] + 2 H+ [outside] + 2 a reduced cytochrome c2 [inside]

Names: dimethyl sulfide:cytochrome c2 reductase
EC numbers: 1.8.2.4 (dimethyl sulfide:cytochrome c2 reductase)
Source identifiers: MetaCyc RXN-9763
MetaNetX MNXR191363
